Text mining of the figure suggests these Homo sapiens genes: INPP5E, RAC1, CDC42, AURKA, HDAC6
Text mining of the figure suggests these Mus musculus genes: Inpp5e, Rac1, Cdc42, Aurka, Hdac6

Caption: a Summary of membrane turnover and regulation of ciliary length. Ciliary length remains stable because membrane insertion and membrane removal are balanced. Top: Cilia grow by fusion of Golgi-derived vesicles with the periciliary membrane. Blocking vesicle fusion by DN Rab8 or brefeldin A blocks growth and reduces ciliary length if membrane removal continues. Elongation of the ciliary membrane is accompanied by elongation of ciliary microtubules (green). Bottom: Endocytosis and ciliary fission reduce ciliary length. Fission can be induced by PIP2 increase (synthesis or impaired Inpp5e), activation of G-protein coupled receptors (GPCR) or serum exposure. Blocking these processes by PIP2 depletion, TMSß, DN Rac1, alisertib or tubacin increases ciliary length if vesicle fusion continues. Ciliary microtubules need to be severed for ciliary shortening. b Proposed molecular pathway of ciliary fission. Recruitment of PIPK and deficiency of the 5-phosphatase Inpp5e lead to an increase in ciliary PIP2. Serum addition and agonist binding (in the presence of DN dynamin) have the same effect. The PIP2 increase can be prevented by sequestering PIP2 using PH(PLCδ1) or by constitutive expression of the 5-phosphatase Inp54p. The PIP2 increase leads to polymerisation of g-actin to f-actin, presumably amplified by help of the Rho kinases Rac1 and Cdc42. Actin polymerisation can be prevented by TMSß and latruculin A. AurkA and HDAC6 likely act downstream of actin polymerisation and could work by microtubule depolymerisation, which is also required for ciliary fission. AurkA and HDAC are inhibited by alisertib, respectively, tubacin.
Paper: PIP2 determines length and stability of primary cilia by balancing membrane turnovers. Simon Stilling, et al. Commun Biol. 2022;5:93. PMC8789910, F7
Pathway figure: Illustration of proposed mechanism
